Automatic matches of the figure's words to Homo sapiens gene names (unchecked): KAT5, METTL8, ITFG1, TIPRL, PDK2, AKT1, AKT2, AKT3

Caption: A schematic model of exosomal circTUBGCP4 function in angiogenesis and tumor metastasis
Paper: Exosomal circTUBGCP4 promotes vascular endothelial cell tipping and colorectal cancer metastasis by activating Akt signaling pathway. Chen Chen, et al. J Exp Clin Cancer Res. 2023;42:46. PMC9930311, F8
Pathway figure: Exosomal circTUBGCP4 promotes vascular endothelial cell tipping and colorectal cancer metastasis by activating Akt signaling pathway
